# HDAC9-SIN3B complex

Organism: Homo sapiens
Source: CORUM
Cell line: human brain, HEK293T cells
Purification: coimmunoprecipitation; gst pull down; western blot; flag tag
Reference: PMID 12590135

The HDAC9 gene encodes multiple protein isoforms, some of which display distinct cellular localization patterns. For example, full-length HDAC9 is localized in the nucleus, but the isoform lacking the region encoded by exon 7 is in the cytoplasm. HDAC9 interacts and co-localizes with a number of transcriptional repressors and co-repressors like SIN3A and SIN3B (PMID: 12590135).

Subunits (2):
- HDAC9 (histone deacetylase 9): Histone deacetylase 9
- SIN3B (SIN3 transcription regulator family member B): Paired amphipathic helix protein Sin3b

Functions: histone deacetylase activity; regulation of gene expression; histone deacetylase binding
